iML1515: Murein Recycling
Organism: Escherichia coli str. K-12 substr. MG1655
38 reactions and 40 genes.

1. D-alanine-D-alanine dipeptidase, EC 3.4.13.22
   D-Alanyl-D-alanine + H2O → 2 D-Alanine  (cytosol)
   Genes: ddpX [b1488]

2. Murein D,D-endopeptidase (murein5px4p) (periplasm)
   H2O + Two disacharide linked murein units, pentapeptide crosslinked tetrapeptide (A2pm->D-ala) (middle of chain) → Two linked disacharide pentapeptide and tetrapeptide murein units (uncrosslinked, middle of chain)  (periplasm)
   Genes: dacB [b3182] or mepA [b2328] or pbpG [b2134] or mepS [b2175] or ampH [b0376] or mepH [b1655] or mepM [b1856]

3. Murein D,D-endopeptidase (murein4px4px4p) (periplasm)
   H2O + Three disacharide linked murein units (tetrapeptide crosslinked tetrapeptide (A2pm->D-ala) & tetrapeptide corsslinked tetrapeptide (A2pm->D-ala)) (middle of chain) → Three disacharide linked murein units (tetrapeptide crosslinked tetrapeptide (A2pm->D-ala), one uncrosslinked tetrapaptide) (middle of chain)  (periplasm)
   Genes: dacB [b3182] or mepA [b2328] or pbpG [b2134] or ampH [b0376] or mepS [b2175] or mepH [b1655] or mepM [b1856]

4. Murein lytic transglycosylase (murein4px4p4p) (periplasm)
   Three disacharide linked murein units (tetrapeptide crosslinked tetrapeptide (A2pm->D-ala), one uncrosslinked tetrapaptide) (middle of chain) → N-Acetyl-D-glucosamine(anhydrous)N-Acetylmuramyl-tetrapeptide + Two disacharide linked murein units, tetrapeptide corsslinked tetrapeptide (A2pm->D-ala) (middle of chain)  (periplasm)
   Genes: slt [b4392] or mltA [b2813] or mltB [b2701] or emtA [b1193] or mltC [b2963] or mltF [b2558] or mltD [b0211] or mltG [b1097]

5. GlcNAc-anhMurNAc tetrapeptide transport in via proton symport (periplasm)
   N-Acetyl-D-glucosamine(anhydrous)N-Acetylmuramyl-tetrapeptide [periplasm] + H+ [periplasm] → N-Acetyl-D-glucosamine(anhydrous)N-Acetylmuramyl-tetrapeptide [cytosol] + H+ [cytosol]
   Genes: ampG [b0433]

6. N-Acetyl-D-glucosamine(anhydrous)N-Acetylmuramyl-tetrapeptide amidase
   N-Acetyl-D-glucosamine(anhydrous)N-Acetylmuramyl-tetrapeptide + H2O → L-alanine-D-glutamate-meso-2,6-diaminoheptanedioate-D-alanine + N-Acetyl-D-glucosamine(anhydrous)N-Acetylmuramic acid  (cytosol)
   Genes: ampD [b0110]

7. Tetrapeptide L,D-carboxypeptidase
   L-alanine-D-glutamate-meso-2,6-diaminoheptanedioate-D-alanine + H2O → L-alanine-D-glutamate-meso-2,6-diaminoheptanedioate + D-Alanine  (cytosol)
   Genes: ldcA [b1192]

8. L-alanyl-gamma-D-glutamyl-meso-diaminopimelate hydrolase
   L-alanine-D-glutamate-meso-2,6-diaminoheptanedioate + H2O → Meso-2,6-Diaminoheptanedioate + L-alanine-D-glutamate  (cytosol)
   Genes: mpaA [b1326]

9. L-alanyl-gamma-glutamate epimerase, EC 5.1.1.20
   L-alanine-D-glutamate ⇌ L-alanine-L-glutamate  (cytosol)
   Genes: ycjG [b1325]

10. L-alanyl-gamma-L-glutamate peptidase, EC 3.4.13.18
   L-alanine-L-glutamate + H2O → L-Alanine + L-Glutamate  (cytosol)
   Genes: pepD [b0237]

11. UDP-N-acetylmuramate:L-alanyl-gamma-D-glutamyl-meso-diaminopimelate ligase
   L-alanine-D-glutamate-meso-2,6-diaminoheptanedioate + ATP + UDP-N-acetylmuramate → ADP + H+ + Phosphate + UDP-N-acetylmuramoyl-L-alanyl-D-gamma-glutamyl-meso-2,6-diaminopimelate  (cytosol)
   Genes: mpl [b4233]

12. UDP-N-acetylmuramate:L-alanyl-gamma-D-glutamyl-meso-diaminopimelate-D-alanine ligase
   L-alanine-D-glutamate-meso-2,6-diaminoheptanedioate-D-alanine + ATP + UDP-N-acetylmuramate → ADP + H+ + Phosphate + UDP-N-acetylmuramoyl-L-alanyl-D-gamma-glutamyl-meso-2,6-diaminopimelate-D-alanine  (cytosol)
   Genes: mpl [b4233]

13. UDP-N-acetylmuramoyl-L-alanyl-D-gamma-glutamyl-meso-2,6-diaminopimelate-D-alanine L,D-carboxypeptidase
   H2O + UDP-N-acetylmuramoyl-L-alanyl-D-gamma-glutamyl-meso-2,6-diaminopimelate-D-alanine → D-Alanine + UDP-N-acetylmuramoyl-L-alanyl-D-gamma-glutamyl-meso-2,6-diaminopimelate  (cytosol)
   Genes: ldcA [b1192]

14. N-Acetyl-D-glucosamine(anhydrous)N-Acetylmuramyl beta -1,4-N-acetylglucosaminidase
   N-Acetyl-D-glucosamine(anhydrous)N-Acetylmuramic acid + H2O → N-Acetyl-D-glucosamine + 1,6-anhydrous-N-Acetylmuramate  (cytosol)
   Genes: nagZ [b1107]

15. N-acetylglucosamine kinase, EC 2.7.1.59
   N-Acetyl-D-glucosamine + ATP → N-Acetyl-D-glucosamine 6-phosphate + ADP + H+  (cytosol)
   Genes: nagK [b1119]

16. 1,6-anhydrous-N-Acetylmuramate kinase
   1,6-anhydrous-N-Acetylmuramate + ATP + H2O → N-acetylmuramate 6-phosphate + ADP + H+  (cytosol)
   Genes: anmK [b1640]

17. N-Acetyl-D-glucosamine(anhydrous)N-Acetylmuramyl-tetrapeptide L,D-carboxypeptidase
   N-Acetyl-D-glucosamine(anhydrous)N-Acetylmuramyl-tetrapeptide + H2O → D-Alanine + N-Acetyl-D-glucosamine(anhydrous)N-Acetylmuramyl-tripeptide  (cytosol)
   Genes: ldcA [b1192]

18. N-Acetyl-D-glucosamine(anhydrous)N-Acetylmuramyl-tripeptide amidase
   N-Acetyl-D-glucosamine(anhydrous)N-Acetylmuramyl-tripeptide + H2O → L-alanine-D-glutamate-meso-2,6-diaminoheptanedioate + N-Acetyl-D-glucosamine(anhydrous)N-Acetylmuramic acid  (cytosol)
   Genes: ampD [b0110]

19. N-Acetyl-D-glucosamine(anhydrous)N-Acetylmuramyl-tripeptide beta -1,4-N-acetylglucosaminidase
   N-Acetyl-D-glucosamine(anhydrous)N-Acetylmuramyl-tripeptide + H2O → N-Acetyl-D-glucosamine + 1,6-anhydrous-N-Acetylmuramyl-tripeptide  (cytosol)
   Genes: nagZ [b1107]

20. Anhydrous-N-Acetylmuramyl-tripeptide amidase
   1,6-anhydrous-N-Acetylmuramyl-tripeptide + H2O → L-alanine-D-glutamate-meso-2,6-diaminoheptanedioate + 1,6-anhydrous-N-Acetylmuramate  (cytosol)
   Genes: ampD [b0110]

21. N-Acetyl-D-glucosamine(anhydrous)N-Acetylmuramyl-tetrapeptide beta -1,4-N-acetylglucosaminidase
   N-Acetyl-D-glucosamine(anhydrous)N-Acetylmuramyl-tetrapeptide + H2O → N-Acetyl-D-glucosamine + 1,6-anhydrous-N-Acetylmuramyl-tetrapeptide  (cytosol)
   Genes: nagZ [b1107]

22. Anhydrous-N-Acetylmuramyl-tetrapeptide L,D-carboxypeptidase
   1,6-anhydrous-N-Acetylmuramyl-tetrapeptide + H2O → D-Alanine + 1,6-anhydrous-N-Acetylmuramyl-tripeptide  (cytosol)
   Genes: ldcA [b1192]

23. Anhydrous-N-Acetylmuramyl-tetrapeptide amidase
   1,6-anhydrous-N-Acetylmuramyl-tetrapeptide + H2O → L-alanine-D-glutamate-meso-2,6-diaminoheptanedioate-D-alanine + 1,6-anhydrous-N-Acetylmuramate  (cytosol)
   Genes: ampD [b0110]

24. N-Acetyl-D-glucosamine(anhydrous)N-Acetylmuramyl-tetrapeptide amidase (periplasm)
   N-Acetyl-D-glucosamine(anhydrous)N-Acetylmuramyl-tetrapeptide + H2O → L-alanine-D-glutamate-meso-2,6-diaminoheptanedioate-D-alanine + N-Acetyl-D-glucosamine(anhydrous)N-Acetylmuramic acid  (periplasm)
   Genes: amiC [b2817] or amiB [b4169] or amiA [b2435] or amiD [b0867]

25. Tetrapeptide (LalaDgluMdapDala) transport via ABC system (periplasm)
   L-alanine-D-glutamate-meso-2,6-diaminoheptanedioate-D-alanine [periplasm] + ATP [cytosol] + H2O [cytosol] → L-alanine-D-glutamate-meso-2,6-diaminoheptanedioate-D-alanine [cytosol] + ADP [cytosol] + H+ [cytosol] + Phosphate [cytosol]
   Genes: (oppA [b1243] and oppF [b1247] and oppB [b1244] and oppC [b1245] and oppD [b1246]) or (yejA [b2177] and yejF [b2180] and yejB [b2178] and yejE [b2179])

26. Tetrapeptide L,D-carboxypeptidase (periplasm)
   L-alanine-D-glutamate-meso-2,6-diaminoheptanedioate-D-alanine + H2O → L-alanine-D-glutamate-meso-2,6-diaminoheptanedioate + D-Alanine  (periplasm)
   Genes: mepS [b2175]

27. Tripeptide (LalaDgluMdap) transport via ABC system (periplasm)
   L-alanine-D-glutamate-meso-2,6-diaminoheptanedioate [periplasm] + ATP [cytosol] + H2O [cytosol] → L-alanine-D-glutamate-meso-2,6-diaminoheptanedioate [cytosol] + ADP [cytosol] + H+ [cytosol] + Phosphate [cytosol]
   Genes: (oppC [b1245] and oppF [b1247] and oppB [b1244] and mppA [b1329] and oppD [b1246]) or (yejA [b2177] and yejF [b2180] and yejB [b2178] and yejE [b2179]) or (oppC [b1245] and oppF [b1247] and oppD [b1246] and oppB [b1244] and oppA [b1243])

28. GlcNAc-anhMurNAc transport in via proton symport (periplasm)
   N-Acetyl-D-glucosamine(anhydrous)N-Acetylmuramic acid [periplasm] + H+ [periplasm] → N-Acetyl-D-glucosamine(anhydrous)N-Acetylmuramic acid [cytosol] + H+ [cytosol]
   Genes: ampG [b0433]

29. N-Acetyl-D-glucosamine(anhydrous)N-Acetylmuramyl-tetrapeptide L,D-carboxypeptidase (periplasmic)
   N-Acetyl-D-glucosamine(anhydrous)N-Acetylmuramyl-tetrapeptide + H2O → D-Alanine + N-Acetyl-D-glucosamine(anhydrous)N-Acetylmuramyl-tripeptide  (periplasm)
   Genes: mepS [b2175]

30. GlcNAc-anhMurNAc tripeptide transport in via proton symport (periplasm)
   N-Acetyl-D-glucosamine(anhydrous)N-Acetylmuramyl-tripeptide [periplasm] + H+ [periplasm] → N-Acetyl-D-glucosamine(anhydrous)N-Acetylmuramyl-tripeptide [cytosol] + H+ [cytosol]
   Genes: ampG [b0433]

31. N-Acetyl-D-glucosamine(anhydrous)N-Acetylmuramyl-tripeptide amidase (periplasm)
   N-Acetyl-D-glucosamine(anhydrous)N-Acetylmuramyl-tripeptide + H2O → L-alanine-D-glutamate-meso-2,6-diaminoheptanedioate + N-Acetyl-D-glucosamine(anhydrous)N-Acetylmuramic acid  (periplasm)
   Genes: amiB [b4169] or amiA [b2435] or amiC [b2817] or amiD [b0867]

32. Murein D,D-endopeptidase (murein4px4p) (periplasm)
   H2O + Two disacharide linked murein units, tetrapeptide corsslinked tetrapeptide (A2pm->D-ala) (middle of chain) → Two linked disacharide tetrapeptide murein units (uncrosslinked, middle of chain)  (periplasm)
   Genes: dacB [b3182] or mepA [b2328] or pbpG [b2134] or mepH [b1655] or mepM [b1856] or mepS [b2175] or ampH [b0376]

33. Murein lytic transglycosylase (murein4p4p) (periplasm)
   Two linked disacharide tetrapeptide murein units (uncrosslinked, middle of chain) → 2 N-Acetyl-D-glucosamine(anhydrous)N-Acetylmuramyl-tetrapeptide  (periplasm)
   Genes: mltC [b2963] or slt [b4392] or mltA [b2813] or mltB [b2701] or emtA [b1193] or mltF [b2558] or mltD [b0211] or mltG [b1097]

34. Murein D,D-endopeptidase (murein3px4p) (periplasm)
   H2O + Two disacharide linked murein units, tripeptide crosslinked tetrapeptide (A2pm->D-ala) (middle of chain) → Two linked disacharide tetrapeptide and tripeptide murein units (uncrosslinked, middle of chain)  (periplasm)
   Genes: dacB [b3182] or mepA [b2328] or pbpG [b2134] or mepH [b1655] or mepM [b1856] or mepS [b2175] or ampH [b0376]

35. Murein lytic transglycosylase (murein4p3p) (periplasm)
   Two linked disacharide tetrapeptide and tripeptide murein units (uncrosslinked, middle of chain) → N-Acetyl-D-glucosamine(anhydrous)N-Acetylmuramyl-tripeptide + N-Acetyl-D-glucosamine(anhydrous)N-Acetylmuramyl-tetrapeptide  (periplasm)
   Genes: mltC [b2963] or slt [b4392] or mltA [b2813] or mltB [b2701] or emtA [b1193] or mltF [b2558] or mltD [b0211] or mltG [b1097]

36. Murein L,D-endopeptidase (murein3px3p) (periplasm)
   H2O + Two disacharide linked murein units, tripeptide crosslinked tripeptide (A2pm->A2pm) (middle of chain) → Two linked disacharide tripeptide murein units (uncrosslinked, middle of chain)  (periplasm)
   Genes: mepA [b2328]

37. Murein lytic transglycosylase (murein3p3p) (periplasm)
   Two linked disacharide tripeptide murein units (uncrosslinked, middle of chain) → 2 N-Acetyl-D-glucosamine(anhydrous)N-Acetylmuramyl-tripeptide  (periplasm)
   Genes: slt [b4392] or mltA [b2813] or mltB [b2701] or emtA [b1193] or mltC [b2963] or mltF [b2558] or mltD [b0211] or mltG [b1097]

38. Murein L,D-endopeptidase (murein5px3p) (periplasm)
   H2O + Two disacharide linked murein units, pentapeptide corsslinked tripeptide (A2pm->A2pm) (middle of chain) → Two linked disacharide pentapeptide and tripeptide murein units (uncrosslinked, middle of chain)  (periplasm)
   Genes: mepA [b2328]

Genes: nagK, mpaA, ycjG, ampD, ldcA, oppC, oppF, oppB, mppA, oppD, yejA, yejF, yejB, yejE, oppA, ampG, pepD, amiC, amiB, amiA, amiD, mepS, anmK, nagZ, ddpX, slt, mltA, mltB, emtA, mltC, mltF, mltD, mltG, dacB, mepA, pbpG, ampH, mepH, mepM, mpl